ADORA1 (Homo sapiens): relations recorded in Comparative Toxicogenomics Database
Pathway Commons computed the links between genes from records about chemicals. Many just mean that two genes share a chemical or a treatment in the cited papers.

ADORA1 has its expression controlled by NOG [PMID 27188386]; TGFB1 [PMID 30165855].
ADORA1 has its state changed by ADIPOQ [PMID 19081562, 19698761]; AKR1C3 [PMID 19010312, 19698761, 20036328]; AMPD2 [PMID 18404447, 20571079, 25496463]; BMP15 [PMID 19698761, 22366471]; BMP2 [PMID 19698761, 23313114]; CGA [PMID 19501113, 19698761, 20378682, 22451503]; CGB3 [PMID 8263139, 18191855, 19368227, 19698761, 20130263, 22429990 and 2 more]; CGB5 [PMID 8263139, 18191855, 19368227, 19698761, 20130263, 22429990 and 2 more]; CGB8 [PMID 8263139, 18191855, 19368227, 19698761, 20130263, 22429990 and 2 more]; COMT [PMID 15288375, 19698761]; CYP19A1 [PMID 9435150, 16024248, 16030167, 16054388, 16569475, 19698761 and 4 more]; CYP1A1 [PMID 19698761, 31374317]; CYP2C19 [PMID 9714305, 19698761]; ESR1 [PMID 16061840, 19698761]; ESRRA [PMID 19698761, 20351196]; FGF8 [PMID 19698761]; FGF9 [PMID 19698761, 22798350]; FSHB [PMID 8263139, 17028438, 18535249, 19081562, 19501113, 19698761 and 12 more]; GDF9 [PMID 19698761, 22366471]; HSD17B1 [PMID 16054388, 18855374, 19698761]; HSD17B12 [PMID 16166196, 17280614, 17641292, 19698761]; HSD17B2 [PMID 16054388, 19698761]; HSD17B4 [PMID 16054388, 19698761]; HSD17B7 [PMID 16054388, 19698761]; IGF1 [PMID 17656051, 19081562, 19698761, 21239528, 21315524, 22798350 and 2 more].
ADORA1 has its state changed by IGF2 [PMID 19698761, 24055520]; LHB [PMID 8263139, 19394185, 19698761, 23433069]; NAMPT [PMID 19698761, 23315983]; PRL [PMID 2943108, 12650681, 19698761]; SLC29A1 [PMID 9396714, 11179696, 18404447, 20571079, 21283641, 28041785]; SLC29A2 [PMID 9396714, 18404447, 20571079]; SULT1E1 [PMID 19698761]; TGFB1 [PMID 18635743, 19698761]; TNF [PMID 16030167, 19698761].
ADORA1 is affected by 17beta-estradiol [PMID 19698761, 23019147, 30165855, 31614463, 31646340]; 4,4'-sulfonyldiphenol [PMID 31601247]; 4-hydroxynon-2-enal [PMID 12419474]; Aflatoxin B2 alpha [PMID 30157460]; Bisphenol B [PMID 32387340]; CGP 52608 [PMID 28238834]; DPCPX; Indeno[1,2,3-cd]pyrene [PMID 32251684]; N(alpha)-methyl-L-tryptophan [PMID 31054353]; N-methyl-4-phenylpyridinium [PMID 12710931]; Resveratrol [PMID 23557933]; S-(1,2-dichlorovinyl)-L-cysteine [PMID 35811015]; adenosine; aflatoxin B1 [PMID 27153756, 30157460]; arsenite(3-) [PMID 31646340]; benzo[a]pyrene [PMID 22228805, 27901495, 32234424]; bisphenol A [PMID 25594700, 32387340, 34585602, 35192832]; bisphenol F [PMID 31601247]; butanal [PMID 26079696]; cadmium atom [PMID 31646340]; caffeine [PMID 15708489, 22164264, 23611293]; calcitriol [PMID 21592394]; diallyl disulfide [PMID 36758788]; diethylstilbestrol [PMID 15766595, 37077353]; dorsomorphin [PMID 27188386].
ADORA1 is affected by doxorubicin [PMID 29803840]; fulvestrant [PMID 31601247, 31646340]; gefitinib [PMID 16685379]; hydrogen peroxide [PMID 12419474]; lead(0) [PMID 19921347]; lipopolysaccharide [PMID 35811015]; methylmercury chloride [PMID 28001369]; nickel atom [PMID 25583101]; paracetamol [PMID 26690555]; phenylmercury acetate [PMID 26272509, 27188386]; picene [PMID 32251684]; sarin [PMID 19522546]; sodium arsenite [PMID 34032870, 37682722]; sunitinib [PMID 31533062]; tert-butyl hydroperoxide [PMID 12419474]; testosterone [PMID 21592394]; trichostatin A [PMID 24935251]; triclosan [PMID 30510588]; valproic acid [PMID 23179753, 24383497, 26272509, 27188386, 29154799].
ADORA1 is in a complex with ESR1; RORA.